Acetylthiocholine
Equus caballus, Comparative Toxicogenomics Database, MeSH D000122

Interactions in context:
- BCHE protein results in increased hydrolysis of Acetylthiocholine (PMID 20493178, 23279886)
